# Keratin-25 - Keratin-71 dimer complex
Organism: Mus musculus
Complex Portal accession: CPX-5869
Also called: K25/K71 complex
Assembly: Heterodimer

Part of the intermediate filaments of the cytoskeleton. Mostly found in hair.

Properties: Acidic (type I) and basic (type II) keratin proteins bind each other to form acidic-basic heterodimers that have a tri-domain structure: a head, a central rod, and a tail domain. Heterodimers associate to make keratin filaments (heteropolymers).

Gene Ontology: keratin filament (GO:0045095)

Components:
1. Krt25 (Keratin, type I cytoskeletal 25, UniProt Q8VCW2), 1 copy
2. Krt71 (Keratin, type II cytoskeletal 71, UniProt Q9R0H5), 1 copy

Evidence: biological system reconstruction evidence based on orthology evidence used in manual assertion (ECO:0005544)
References: PMID 26181054, PMID 32296183